STAT4: innate immunity interactions
Curated in InnateDB. Organism: Homo sapiens.

- GATA3 physically associates with the STAT4 gene (physical association; STAT4 DNA). chromatin immunoprecipitation assay, T-helper 1 cell, peripheral blood, PMID 23232398
- GATA3 physically associates with the STAT4 gene (physical association; STAT4 DNA). chromatin immunoprecipitation assay, T-helper 2 cell, peripheral blood, PMID 23232398
- TBX21 (T-bet) physically associates with the STAT4 gene (physical association; STAT4 DNA). chromatin immunoprecipitation assay, T-helper 1 cell, peripheral blood, PMID 23232398